Organism: Nitrosomonas europaea (strain ATCC 19718 / CIP 103999 / KCTC 2705 / NBRC 14298)

Member: Bifunctional protein GlmU, gene glmU (NE0208), UniProt Q82XP7, EC 2.7.7.23, 2.3.1.157
  alpha-D-glucosamine 1-phosphate + acetyl-CoA = N-acetyl-alpha-D-glucosamine 1-phosphate + CoA + H(+) [RHEA:13725]
  N-acetyl-alpha-D-glucosamine 1-phosphate + UTP + H(+) = UDP-N-acetyl-alpha-D-glucosamine + diphosphate [RHEA:13509]
  Cofactors: Mg(2+)
  Location: Cytoplasm
  Evidence for the pathway: by sequence model

Pathway: LPS lipid A biosynthesis (bacterial outer membrane biogenesis) in Nitrosomonas europaea (strain ATCC 19718 / CIP 103999 / KCTC 2705 / NBRC 14298).
